Curated lipid reactions of one Capsicum annuum enzyme (SwissLipids):

1. all-trans-beta-carotene + 2 H(+) + O2 + 2 reduced [2Fe-2S]-[ferredoxin] => beta-cryptoxanthin + H2O + 2 oxidized [2Fe-2S]-[ferredoxin] (RHEA:30324)
2. beta-cryptoxanthin + 2 H(+) + O2 + 2 reduced [2Fe-2S]-[ferredoxin] => H2O + 2 oxidized [2Fe-2S]-[ferredoxin] + zeaxanthin (RHEA:30328)

This is CA1 (Beta-carotene hydroxylase 1, chloroplastic, O49815), Capsicum annuum.